MNXR194753: glycine hydroxymethyltransferase

Reaction: H(+) (MNXM1) + compound 0042610 (MNXM504766) = glycine (MNXM29) + benzaldehyde (MNXM371)
Mass and charge balanced.
Compounds:
- H(+) (MNXM1; mnx:PROTON), H, charge 1, SMILES [H+]
- compound 0042610 (MNXM504766; envipathM:650babc9-9d68-4b73-9332-11972ca26f7b/compound/6a514523-fc9c-4ac7-a995-c15c540a7b04), C9H10NO3, charge -1, SMILES NC(C(=O)[O-])C(O)C1=CC=CC=C1
- glycine (MNXM29; chebi:57305), C2H5NO2, charge 0, SMILES [NH3+]CC(=O)[O-]
- benzaldehyde (MNXM371; chebi:17169), C7H6O, charge 0, SMILES O=CC1=CC=CC=C1
EC numbers: 2.1.2.1 (glycine hydroxymethyltransferase)

The same reaction in each source database:
- SABIO-RK 15288: DL-beta-Phenylserine = Glycine + Benzaldehyde
